Malondialdehyde
Caenorhabditis elegans, Comparative Toxicogenomics Database, MeSH D008315

Effects on cell and tissue processes:
- ACS-17 protein affects the reaction [[Copper Sulfate results in increased lipid oxidation] which results in increased abundance of Malondialdehyde], in Body Regions (PMID 39753188)
- [Cacodylic Acid results in increased lipid oxidation] which results in increased abundance of Malondialdehyde, in Body Regions (PMID 35782638)
- [Cadmium results in increased lipid oxidation] which results in increased abundance of Malondialdehyde, in Body Regions (PMID 36918407)
- [Copper results in increased lipid oxidation] which results in increased abundance of Malondialdehyde, in Body Regions (PMID 36918407)
- [Copper Sulfate results in increased lipid oxidation] which results in increased abundance of Malondialdehyde, in Body Regions (PMID 39753188)
- ferrostatin-1 inhibits the reaction [[Copper Sulfate results in increased lipid oxidation] which results in increased abundance of Malondialdehyde], in Body Regions (PMID 39753188)
- FTN-1 protein affects the reaction [[Copper Sulfate results in increased lipid oxidation] which results in increased abundance of Malondialdehyde], in Body Regions (PMID 39753188)
- GPX-1 protein affects the reaction [[Copper Sulfate results in increased lipid oxidation] which results in increased abundance of Malondialdehyde], in Body Regions (PMID 39753188)
- [Silicon Dioxide results in increased lipid oxidation] which results in increased abundance of Malondialdehyde, in Tissues (PMID 32147635)
